A pathway in Bos taurus.

Steps of the pathway (the order is not curated; it follows the arrows of the diagram):
1. FGF2 -- BMP4 + WNT3A
2. BMP4 leads to INHBA
3. INHBA leads to BMP4
4. INHBA leads to WNT3A
5. DKK1 inhibits [WNT]
6. NOG inhibits BMP1
7. ES/IPS cells leads to Ectoderm
8. (IGF2, IGF-I (IGF1)) leads to Immature Cardiomyocyte
9. Immature Cardiomyocyte -- (IGF2, IGF-I (IGF1))
10. WNT3A leads to Cardiac Progenitor
11. Cardiac Progenitor -- WNT3A

Also drawn, without a connecting line: SOX1; TGFB1; PAX6; NODAL; POU5F1; NANOG; LIN28B; SOX2; ZFP42; NCAM1; T (TBXT); MESP1; ISL1; MYH7 (MYH6); TNNT2; LIN28A (LOC132343974); THY1; ANPEP; MESP2; NKX2-5; ACTC1; MIXL1; KDR; GATA4; TNNI3; MYL2; ROR2; KIT; TBX5; MYLK3; SCN5A; CXCR4; TBX20; SIRPB1; IRX4; SOX17; PDGFRA; MEF2C; FOXA2

Gene products (53): INS, POU5F1, NANOG, SOX2, LOC132343974, LIN28B, ZFP42, THY1, SOX1, PAX6, SOX17, FOXA2, NCAM1, TBXT, ANPEP, MIXL1, ROR2, WNT3A, BMP4, INHBA, GSK3B, FGF2, MESP1, MESP2, KDR, KIT, CXCR4, PDGFRA, NOTCH1, ISL1, NKX2-5, GATA4, TBX5, TBX20, MEF2C, MAPK14, BMP1, NOG, NODAL, TGFB1, DKK1, MYH6, TNNT2, TNNI3, MYLK3, SIRPB1, ACTC1, MYL2, SCN5A, IRX4, IGF2, IGF1, NRG1

Small molecules: Retinoic acid (HMDB0001852)

This is the pathway: Cardiac progenitor differentiation
Organism: Bos taurus. WikiPathways WP3127.
This pathway was inferred from Homo sapiens pathway WP2406 with a 96.0% conversion rate.
Classified as: regulatory pathway; regular cardiac myocyte; cardiac muscle cell

Factors involved in the induction of cardiac differentiation in vitro and in vivo. This model was based on the below two review articles.

Linked pathways: WNT
Diagram labels: Mature Cardiomyocyte; Mesoderm Progenitor; Cardiac Mesoderm; Mesoderm; Day 1; Day 2; Day 3-4; Day 5-6; Day 7; Day 30+
References:
- Stillitano F et al. (2012) Preclinical animal models for testing iPSC/ESC-based heart therapy . DOI 10.1016/j.ddmod.2012.04.004
- Burridge PW et al. (2012) Production of de novo cardiomyocytes: human pluripotent stem cell differentiation and direct reprogramming. Cell Stem Cell. PMID 22226352